ykkC-yxkD - Rhodobacterales
Rhodobacterales, RegPrecise 3

Biological process: Multidrug resistance
Regulator family: RF00442
Regulator type: RNA regulatory element
Genomes: Rhodobacter sphaeroides 2.4.1 (1 genes); Rhodobacterales bacterium HTCC2654 (6 genes); Paracoccus denitrificans PD1222 (1 genes)

Regulated gene orthologs, most conserved first:
- PF00892 (Permeases of the drug/metabolite transporter (DMT) superfamily): 2 of 3 genomes (RSP_1649, Pden_1761)
- uctB (Urea carboxylase-related ABC transporter, periplasmic substrate-binding protein): 1 of 3 genomes (RB2654_08657)
- uctP (Urea carboxylase-related ABC transporter, permease protein): 1 of 3 genomes (RB2654_08652)
- uctA (Urea carboxylase-related ABC transporter, ATPase protein): 1 of 3 genomes (RB2654_08647)
- speB (Agmatinase (EC 3.5.3.11)): 1 of 3 genomes (RB2654_08642)
